Curated chemical-gene interactions, Comparative Toxicogenomics Database
Organism: Homo sapiens

The compound affects the localization of protein:
- BACH1, NFE2L2 (PMID 28645578)

The compound results in increased expression of protein:
- HMOX1 (PMID 27853106)
- NQO1 (PMID 28645578)

The compound results in increased expression of mRNA:
- CYP1A1 (PMID 26558468)

Interactions in context:
- the compound inhibits the reaction [Lipopolysaccharides results in increased expression of ACTA2 protein] (PMID 31935363)
- the compound affects the expression of and affects the localization of AHR protein (PMID 27853106)
- the compound affects the reaction [AHR protein binds to ARNT protein] (PMID 27853106)
- the compound promotes the reaction [AHR protein binds to ARNT protein] (PMID 26558468)
- AKR1B10 protein results in increased reduction of and results in decreased susceptibility to the compound metabolite (PMID 25289770)
- the compound inhibits the reaction [Lipopolysaccharides results in increased expression of CASP1 protein] (PMID 31935363)
- the compound inhibits the reaction [Lipopolysaccharides results in increased expression of CASP3 protein] (PMID 31935363)
- the compound inhibits the reaction [Lipopolysaccharides results in increased expression of CD14 protein] (PMID 31935363)
- 2-methyl-2H-pyrazole-3-carboxylic acid (2-methyl-4-o-tolylazophenyl)amide inhibits the reaction [the compound results in increased expression of CYP1A1 mRNA] (PMID 27853106)
- the compound inhibits the reaction [Lipopolysaccharides results in increased expression of IL1B protein] (PMID 31935363)
- the compound inhibits the reaction [benzyloxycarbonylleucyl-leucyl-leucine aldehyde results in increased ubiquitination of NFE2L2 protein] (PMID 28645578)
- the compound inhibits the reaction [Lipopolysaccharides results in increased expression of TIMP1 protein] (PMID 31935363)
- the compound inhibits the reaction [Lipopolysaccharides results in increased expression of TLR4 protein] (PMID 31935363)
- the compound inhibits the reaction [Lipopolysaccharides results in increased expression of TNFRSF25 protein] (PMID 31935363)
- the compound inhibits the reaction [Lipopolysaccharides results in increased expression of XIAP protein] (PMID 31935363)

Effects on cell and tissue processes:
- the compound metabolite results in increased glutathione catabolic process, in Lung, Cell Line, Tumor (PMID 25289770)
- the compound results in increased glutathione catabolic process, in Lung, Cell Line, Tumor (PMID 25289770)
- the compound results in increased negative regulation of cell population proliferation, in Hepatic Stellate Cells, Cell Line, Transformed (PMID 31935363)
- the compound results in increased negative regulation of mitochondrial membrane potential, in Hepatic Stellate Cells, Cell Line, Transformed (PMID 31935363)
- the compound metabolite results in increased positive regulation of autophagy, in Lung, Cell Line, Tumor (PMID 25289770)
- the compound results in increased positive regulation of autophagy, in Lung, Cell Line, Tumor (PMID 25289770)
- 3-methyladenine inhibits the reaction [the compound metabolite results in increased positive regulation of autophagy], in Lung, Cell Line, Tumor (PMID 25289770)
- 3-methyladenine inhibits the reaction [the compound results in increased positive regulation of autophagy], in Lung, Cell Line, Tumor (PMID 25289770)
- AKR1B10 protein inhibits the reaction [the compound metabolite results in increased positive regulation of autophagy], in Lung, Cell Line, Tumor (PMID 25289770)
- the compound metabolite results in increased positive regulation of cell death, in Lung, Cell Line, Tumor (PMID 25289770)
- the compound results in increased positive regulation of cell death, in Lung, Cell Line, Tumor (PMID 25289770)
- 3-methyladenine promotes the reaction [the compound metabolite results in increased positive regulation of cell death], in Lung, Cell Line, Tumor (PMID 25289770)
- 3-methyladenine promotes the reaction [the compound results in increased positive regulation of cell death], in Lung, Cell Line, Tumor (PMID 25289770)
- AKR1B10 protein inhibits the reaction [the compound metabolite results in increased positive regulation of cell death], in Lung, Cell Line, Tumor (PMID 25289770)
- the compound inhibits the reaction [Lipopolysaccharides results in increased positive regulation of collagen biosynthetic process], in Hepatic Stellate Cells, Cell Line, Transformed (PMID 31935363)
- the compound inhibits the reaction [Lipopolysaccharides results in increased positive regulation of reactive oxygen species biosynthetic process], in Hepatic Stellate Cells, Cell Line, Transformed (PMID 31935363)
- the compound inhibits the reaction [Lipopolysaccharides results in increased protein lipidation involved in autophagosome assembly], in Hepatic Stellate Cells, Cell Line, Transformed (PMID 31935363)

Compound: 2-tert-butyl-4-quinone (MeSH C051290)
